Subunit: YEATS4
Organism: Homo sapiens

Complexes listed under this subunit:
1. YEATS4 x2 [PDB; PDB:5r69, PDB:5r68, PDB:8dkb, PDB:5y8v, PDB:5vna, PDB:7jfy]
2. transcription factor TFIIF complex: YEATS4, GTF2F2, GTF2F1 [Compleat; PMID 15896708]